Olfr930 (MGI:MGI:3030764)
Organism: Mus musculus
Type: Gene Ontology causal activity model

Annotated activities:
- Or8d23 acts causally upstream of or within sensory perception of smell [PMID 14611657]
- Or8d23 acts causally upstream of or within G protein-coupled receptor signaling pathway [PMID 14611657]
- Or8d23 has olfactory receptor activity [PMID 14611657]
Other statements:
- Or8d23 (located in membrane) [PMID 14611657]